Trioxsalen
Mus musculus, Comparative Toxicogenomics Database, MeSH D014307

Trioxsalen analog results in decreased activity of protein:
- Jun (PMID 16259964)

Trioxsalen analog results in decreased expression of mRNA:
- Nos2 (PMID 16259964)

Interactions in context:
- Trioxsalen analog inhibits the reaction [IFNG protein results in increased expression of NOS2 protein] (PMID 16259964)
- Buthionine Sulfoximine promotes the reaction [Trioxsalen analog results in decreased activity of JUN protein] (PMID 16259964)
- Buthionine Sulfoximine promotes the reaction [Trioxsalen analog results in decreased expression of NOS2 mRNA] (PMID 16259964)
